Candidate Homo sapiens genes, from OCR of the figure and alias matching: MAG, PLA2G4A, MT-CO1, ABCB1, ABCC5, LTB, CYSLTR1, CYSLTR2, FPR2, CFTR, PDK1, CTNNB1, AKT1, AKT2
Candidate Mus musculus genes, from OCR of the figure and alias matching: pl, Mag, Pla2g4a, Abcc5, Ltb, Cysltr1, Cysltr2, Fpr2, ac, ci, Cftr, Pdk1, Ctnnb1, Akt1, Akt2

Caption: Arachidonic acid metabolization, its products and downstream signaling (not all pathways are shown). Upper cell: Arachidonic acid (AA) is released from the cell membrane by either the enzyme phospholipase A2 (PLA2G4a) which cleaves AA from membrane phospholipids (PL), or by phospholipase C (PLC) converting PL to diacylglycerol (DAG), which is further converted to monoacylglycerol (MAG) and free AA by diacylglycerol‐lipase (DAG‐lipase). AA is then further metabolized by (1) cyclooxygenases (COX‐1 and COX‐2), (2) Lipoxygenases (LOX) comprising three main enzymes: 5‐LOX, 12‐LOX and 15‐LOX (15‐LOX‐1 and 15‐LOX‐2), and (3) Epoxygenases and ω‐hydroxylases. In the COX‐pathway AA is metabolized into prostaglandin H2 (PGH2) and further into other prostaglandins: PGE2, PGD2, PGF2, PGI2 and thromboxane A2 (TXA2) by different synthases. PGE2 is degraded by 15‐prostaglandin dehydrogenase (15‐PGDH). LOX enzymes metabolize AA into hydroperoxyl‐eicosatetraenoic acids (HPETEs) and further to hydroxyeicosatetraenioc acids (HETEs). 5‐LOX‐activating protein (FLAP) also metabolizes 5‐HpETE into leukotriene A4 (LTA4), which is further converted into leukotriene B4, ‐C4 and (LTB4, ‐C4). These products are transported to the extracellular space by different transporters (only PGE2 transporters shown), where LTC4 is transformed into LTD4 and LTE4. Here, they all bind to and activate their respective receptors. Lower cell: The red area in the lower cell indicates pathways shown that promote cell proliferation and survival, whereas the green area shows pathways promoting resolution of inflammation. RED: When activated by PGE2, EP‐receptors mediate the conversion of ATP to cAMP via the membrane bound enzyme adenylate cyclase (AC). cAMP promotes proliferative properties through activation of the transcription factor “cAMP response element‐binding protein” (CREB) and stimulates luminal chloride secretion. Phosphodiesterases (PDEs) converts cAMP to AMP. Other prostaglandins and TXA2 also stimulate cell proliferation and survival, some via AC activation, others by mechanisms not shown. LTC4, LTD4 and LTE4 bind and activate CysLTR‐1 and ‐2 initiating various downstream activities, for example, mitogen‐activated protein kinase (MAPK)/extracellular signal‐regulated kinase (Erk) pathways, and PI3K/Akt pathway where PI3K generates PIP3 and further in association with PDK1 activates Akt. Akt excretes its functions through modulation of downstream substrates such as mTOR and β‐catenin. Cytoplasmic β‐catenin translocate to the nucleus and interacts with T‐cell factor/lymphoid enhancer factor (TCF/LEF), and thus activating an array of regulatory genes. GREEN: Conversely, activation of FPR2/ALX and BLT1‐2 inhibits proinflammatory pathways signaling and thus promote resolution of inflammation. How to read the figure: A red bar indicates receptors, enzymes and related molecules investigated in our laboratory. Others illustrated are not investigated but are relevant for future research and general apprehension. A full green triangle means an observed increase, an empty green triangle indicates an observed tendency (p = 0.05–0.1), and an equals sign indicates no observed deviation. These indicators are based on an overall assessment across different studies and methods. Elaborated, based on Feddersen et al. [9]. Created in BioRender.com. Kjaergaard (2021) BioRender.com/s45c847
Paper: Colorectal Neoplasia Pathogenesis in Normal Appearing Colonic Mucosa ‐A Perspective With Focus on Eicosanoid Signaling Pathways. Ulrike Ries Feddersen, et al. Cancer Med. 2025 Sep;14(18). PMC12451833, F1
Pathway figure: Arachidonic acid metabolization, its products and downstream signaling (not all pathways are shown)
